Yilmaz2016 - Genome scale metabolic model - Caenorhabditis elegans (iCEL1273) (BioModels MODEL1604210000): Riboflavin metabolism
Organism: Caenorhabditis elegans
10 reactions and 24 genes.

1. riboflavin kinase
   ATP + Riboflavin → ADP + FMN + H+  (mitochondria)
   Genes: rfk-1 [R10H10.6]

2. ATP:FMN adenylyltransferase
   ATP + FMN + H+ → FAD + Diphosphate  (mitochondria)
   Genes: flad-1

3. FAD diphosphatase
   FAD + H2O → AMP + FMN + 2 H+  (extracellular)
   Genes: enpp-1 [C27A7.1] or C27A7.3

4. riboflavin-5-phosphate phosphohydrolase (acid optimum)
   FMN + H2O → Phosphate + Riboflavin  (extracellular)
   Genes: acp-1

5. FAD diphosphatase
   FAD + H2O → AMP + FMN + 2 H+  (cytosol)
   Genes: enpp-1 [C27A7.1] or C27A7.3

6. riboflavin-5-phosphate phosphohydrolase (acid optimum)
   FMN + H2O → Phosphate + Riboflavin  (cytosol)
   Genes: ((F26C11.1 or ZK792.1 or pho-10 or pho-11) or (pho-14 or pho-5 or pho-8) or Y94H6A.7 or F02E9.7) or (C27A2.12 or acp-2 or acp-3 or acp-7 or pho-1 or pho-12 or pho-4 or pho-6 or pho-7 or pho-9)

7. riboflavin kinase
   ATP + Riboflavin → ADP + FMN + H+  (cytosol)
   Genes: rfk-1 [R10H10.6]

8. ATP:FMN adenylyltransferase
   ATP + FMN + H+ → FAD + Diphosphate  (cytosol)
   Genes: flad-1

Boundary reactions, cytosol, leaves the system: Flavin adenine dinucleotide oxidized.

Boundary reactions, mitochondria, leaves the system: Flavin adenine dinucleotide oxidized.

Genes: F26C11.1, ZK792.1, pho-10, pho-11, pho-14, pho-5, pho-8, Y94H6A.7, F02E9.7, C27A2.12, acp-2, acp-3, acp-7, pho-1, pho-12, pho-4, pho-6, pho-7, pho-9, acp-1, flad-1, rfk-1, enpp-1, C27A7.3